Candidate Homo sapiens genes, from OCR of the figure and alias matching: WBP11, TPH2, NDNF, MAGOHB, SEMA3A, GSS, PPIL3, NTS, SIM1, FKBP14, PAX8, RANGRF, DDC
Candidate Mus musculus genes, from OCR of the figure and alias matching: Wbp11, Tph2, Ndnf, Magohb, Sema3a, Gss, Ppil3, Nts, Sim1, Fkbp14, Pax8, Rangrf, Ddc

Caption: Gene-vocalization links. MeCyan gene module is the most positively correlated module with all female rat acoustic properties. ENRICHR gene enrichment software was used to examine gene pathways within this module, as presented here. Data were plotted using weight as a factor using Cytoscape 3.3.0 software. The most significant connections are plotted using weight as a factor; lines represent significant correlations between genes. Colors are indicative of the same enriched pathway: Dark purple (monoamine transmembrane transporter activity; dopamine transmembrane transporter activity; indolalkylamine metabolic process): Slc6a4, Ddc, Tph2; Light yellow (nervous system development, axon guidance/axonogenesis): Gss, Gfra1, Sim1, Scg1; Brown (RNA splicing; mRNA processing; peptidyl-prolyl cis-trans isomerase activity): Ppil3, Fkbp14, Wbp11, Magohb; Light Purple (neuron migration, axon guidance; generation of neurons and depolarization): Sema3a, Ndnf, Runx2, Smad7, Gja5, Rangrf; Light Pink (neuropeptide, cell signaling; transcription): Pax8, Pax5, Nts
Paper: Gene expression within the periaqueductal gray is linked to vocal behavior and early-onset parkinsonism in Pink1 knockout rats. Cynthia A. Kelm-Nelson, et al. BMC Genomics. 2020;21:625. PMC7495669, F5
Pathway figure: Gene-vocalization links
